Organism: Haloarcula marismortui (strain ATCC 43049 / DSM 3752 / JCM 8966 / VKM B-1809) (Halobacterium marismortui)

Member: Poly(3-hydroxyalkanoate) polymerase subunit PhaC, gene phaC (rrnAC2886), UniProt Q5UYM0, EC 2.3.1.-
  Function: Involved in the production of polyhydroxyalkonic acids (PHAs), which are water-insoluble biopolymers used as intracellular energy reserve material when cells grow under conditions of nutrient limitation. PHAs are composed primarily of 3-hydroxybutyric acid (3HB) and 3-hydroxyvaleric acid (3HV). Required for the production of poly-beta-hydroxybutyrate (PHB) and poly(beta-hydroxybutyrate-co-beta-hydroxyvalerate) (PHBV).
Member: Poly(3-hydroxyalkanoate) polymerase subunit PhaE, gene phaE (rrnAC2885), UniProt Q5UYM1, EC 2.3.1.-
  Function: Involved in the production of polyhydroxyalkonic acids (PHAs), which are water-insoluble biopolymers used as intracellular energy reserve material when cells grow under conditions of nutrient limitation. PHAs are composed primarily of 3-hydroxybutyric acid (3HB) and 3-hydroxyvaleric acid (3HV). Required for the production of poly-beta-hydroxybutyrate (PHB) and poly(beta-hydroxybutyrate-co-beta-hydroxyvalerate) (PHBV).

Pathway: poly-(R)-3-hydroxybutanoate biosynthesis (biopolymer metabolism) in Haloarcula marismortui (strain ATCC 43049 / DSM 3752 / JCM 8966 / VKM B-1809) (Halobacterium marismortui).
